Automatic matches of the figure's words to Homo sapiens gene names (unchecked): PDK1, TSC2, TSC1, SGK1, RHO, RHEB, ULK1, ATG13

Caption: The mTOR signaling pathway. mTORC1 promotes mRNA translation, protein and lipid synthesis, and cell proliferation; up-regulates glycolysis; and inhibits autophagy by integrating growth factor signals, nutrient availability, energy levels, and various stress factors, including hypoxia. Growth factors activate mTORC1 via up-regulating PI3K/PDK1/Thr308-Akt and Ras/ERK1/2 signaling pathways. Akt and ERK, in turn, phosphorylate TSC2, thus inhibiting TSC1/TSC2 GAP activity toward Rheb. In contrast, energy stress, including hypoxia, activates AMPK and Redd1, which promote the assembly and activation of TSC1/TSC2, leading to mTORC1 inhibition. Amino acids activate mTORC1 via Rag GTPase-induced translocation to lysosomes, which enables mTORC1 to interact with Rheb. Activated mTORC1 phosphorylates S6K1 and 4E-BP1, leading to activation of ribosomal protein S6 and eIF2E, mRNA translation, and protein synthesis; stimulates lipid synthesis via activation of SREBP1, PPAR-γ, and C/EBP-α; promotes glycolysis potentially via expression of HIF1α; and inhibits autophagy directly via phosphorylation of ULK1-Atg13-FIP200 complex or indirectly via S6K. mTORC2 is activated by growth factors and insulin in a PI3K-dependent manner, and, in turn, activates Akt by phosphorylation at S473, SGK1, PKCα, and Rho GTPases (, ). Akt and SGK1 phosphorylate and inhibit FoxO1 and FoxO3a transcription factors that regulate stress resistance, metabolism, cell-cycle arrest, and apoptosis. mTORC2 also stimulates HIF1α expression and glycolysis by unknown mechanisms and modulates cytoskeletal organization via PKCα, paxillin, and small Rho GTPases.
Paper: mTOR and vascular remodeling in lung diseases: current challenges and therapeutic prospects. Elena A. Goncharova. FASEB J. 2013 May;27(5):1796-1807. PMC3633815, F1
Pathway figure: MTOR signaling pathway
